MNXR202586: reaction in the MetaNetX namespace

Reaction: 3-methylcyclopentanone + H(+) + NH4(+) + NADPH = 3-methylcyclopentanamine + NADP(+) + H2O
Mass and charge balanced.
Compounds:
- 3-methylcyclopentanone (MNXM1379594; chebi:195512), C6H10O, charge 0, SMILES CC1CCC(=O)C1
- H(+) (MNXM1; mnx:PROTON), H, charge 1, SMILES [H+]
- NH4(+) (MNXM729302; chebi:28938), H4N, charge 1, SMILES [H][N+]([H])([H])[H]
- NADPH (MNXM738702; chebi:57783), C21H26N7O17P3, charge -4, SMILES NC(=O)C1=CN([C@@H]2O[C@H](COP(=O)([O-])OP(=O)([O-])OC[C@H]3O[C@@H](N4C=NC5=C4N=CN=C5N)[C@H](OP(=O)([O-])[O-])[C@@H]3O)[C@@H](O)[C@H]2O)C=CC1
- 3-methylcyclopentanamine (MNXM1379595; chebi:195513), C6H14N, charge 1, SMILES CC1CCC([NH3+])C1
- NADP(+) (MNXM5; chebi:58349), C21H25N7O17P3, charge -3, SMILES NC(=O)C1=CC=C[N+]([C@@H]2O[C@H](COP(=O)([O-])OP(=O)([O-])OC[C@H]3O[C@@H](N4C=NC5=C4N=CN=C5N)[C@H](OP(=O)([O-])[O-])[C@@H]3O)[C@@H](O)[C@H]2O)=C1
- H2O (WATER; mnx:WATER), H2O, charge 0, SMILES [H]O[H]

The same reaction in each source database:
- Rhea 77059: 3-methylcyclopentanamine + NADP(+) + H2O = 3-methylcyclopentanone + NH4(+) + NADPH + H(+)
